Organism: Clostridioides difficile (strain 630) (Peptoclostridium difficile)

Member: N-acetylmuramic acid 6-phosphate etherase, gene murQ (CD630_30460), UniProt Q184N3, EC 4.2.1.126
  N-acetyl-D-muramate 6-phosphate + H2O = N-acetyl-D-glucosamine 6-phosphate + (R)-lactate [RHEA:26410]
  Evidence for the pathway: by sequence model

Pathway: N-acetylmuramate degradation (amino-sugar metabolism) in Clostridioides difficile (strain 630) (Peptoclostridium difficile).
